chrysene-5,6-oxide
Rattus norvegicus, Comparative Toxicogenomics Database, MeSH C050403

Interactions in context:
- EPHX1 protein results in increased metabolism of chrysene-5,6-oxide (PMID 3037304)
